Reaction: H2O + Creatinine <-> NH3 + N-Methylhydantoin (SABIO-RK)
Pathways: Arginine and proline metabolism; Metabolic pathways; Nitrogen metabolism
KEGG Reaction: R02922